Reaction: a cis-keto-C60-meroacyl-[acp] (MNXM10983) = a cis-delta21-39-hydroxy-40-methyl-C59:1-[acp] (MNXM8436)
Not balanced or not checked.
Compounds:
- a cis-keto-C60-meroacyl-[acp] (MNXM10983; metacycM:cis-21-CP-39-keto-40-Me-C60-ACPs), C74H139N3O10PS*2, charge -1, SMILES [*]N[C@@H](COP(=O)([O-])OCC(C)(C)[C@@H](O)C(=O)NCCC(=O)NCCSC(=O)CCCCCCCCCCCCCCCCCCC[C@@H]1C[C@@H]1CCCCCCCCCCCCCCCCC(=O)C(C)CCCCCCCCCCCCCCCCCC)C([*])=O
- a cis-delta21-39-hydroxy-40-methyl-C59:1-[acp] (MNXM8436; metacycM:cis-D21-39-OH-40-Me-C59-1-ACPs), C73H139N3O10PS*2, charge -1, SMILES [*]N[C@@H](COP(=O)([O-])OCC(C)(C)[C@@H](O)C(=O)NCCC(=O)NCCSC(=O)CCCCCCCCCCCCCCCCCCC/C=C\CCCCCCCCCCCCCCCCC(O)C(C)CCCCCCCCCCCCCCCCCC)C([*])=O

The same reaction in each source database:
- ModelSEED: a cis-delta21-39-hydroxy-40-methyl-C59:1-[acp] = a cis-keto-C60-meroacyl-[acp]

Names: cis-delta21-39-hydroxy-40-methyl-C59:1-[acp] reductase; RXN1G-3641.c
EC numbers: 2.1.1.-
Source identifiers: ModelSEED rxn26636
MetaNetX MNXR177834
